EIF4A3-induced circUBAC2 promotes lung cancer progression via regulation of the Hippo signaling pathway
EIF4A3-induced circUBAC2 promotes lung cancer progression via regulation of the Hippo signaling pathway. Fan Meng, et al. Cell Mol Biol Lett. 2026;31(NA). PMC13277127, F10

EIF4A3-induced circUBAC2 promoted lung cancer progression via regulation of the Hippo signaling pathway
